Roflumilast
Homo sapiens, Comparative Toxicogenomics Database, MeSH C424423

Roflumilast results in decreased activity of protein:
- PDE3A, PDE3B, PDE4A, PDE4B, PDE4C, PDE4D, PDE7A, PDE8B (PMID 15901792)

Roflumilast results in increased expression of mRNA:
- BAX, CASP3, HMOX1, NFE2L2, NQO1 (PMID 33757793)

Roflumilast results in decreased expression of mRNA:
- BCL2, RELA (PMID 33757793)

Roflumilast results in increased expression of protein:
- BAX (PMID 33757793)

Roflumilast results in decreased expression of protein:
- BCL2 (PMID 33757793)

Roflumilast results in increased activity of protein:
- CASP3 (PMID 33757793)

Interactions in context:
- Roflumilast inhibits the reaction [TGFB1 protein results in increased expression of ACTA2 protein] (PMID 39197814)
- Roflumilast inhibits the reaction [[Vehicle Emissions results in increased abundance of Particulate Matter] which results in decreased expression of AQP1 protein] (PMID 31301536)
- Roflumilast inhibits the reaction [[Vehicle Emissions results in increased abundance of Particulate Matter] which results in decreased expression of AQP5 mRNA] (PMID 31301536)
- Roflumilast inhibits the reaction [[Vehicle Emissions results in increased abundance of Particulate Matter] which results in decreased expression of AQP5 protein] (PMID 31301536)
- [Cisplatin co-treated with Roflumilast] results in increased expression of BAX mRNA (PMID 33757793)
- Cisplatin promotes the reaction [Roflumilast results in increased expression of BAX mRNA] (PMID 33757793)
- Cisplatin promotes the reaction [Roflumilast results in increased expression of BAX protein] (PMID 33757793)
- Roflumilast promotes the reaction [Cisplatin results in increased expression of BAX protein] (PMID 33757793)
- Cisplatin promotes the reaction [Roflumilast results in decreased expression of BCL2 mRNA] (PMID 33757793)
- Cisplatin promotes the reaction [Roflumilast results in decreased expression of BCL2 protein] (PMID 33757793)
- Roflumilast promotes the reaction [Cisplatin results in decreased expression of BCL2 mRNA] (PMID 33757793)
- Roflumilast promotes the reaction [Cisplatin results in decreased expression of BCL2 protein] (PMID 33757793)
- [Cisplatin co-treated with Roflumilast] results in increased expression of CASP3 mRNA (PMID 33757793)
- Cisplatin promotes the reaction [Roflumilast results in increased activity of CASP3 protein] (PMID 33757793)
- Cisplatin promotes the reaction [Roflumilast results in increased expression of CASP3 mRNA] (PMID 33757793)
- Roflumilast promotes the reaction [Cisplatin results in increased activity of CASP3 protein] (PMID 33757793)
- Dinoprostone inhibits the reaction [Indomethacin inhibits the reaction [Roflumilast inhibits the reaction [Lipopolysaccharides results in increased secretion of CCL2 protein]]] (PMID 21913898)
- Dinoprostone promotes the reaction [Roflumilast inhibits the reaction [Lipopolysaccharides results in increased secretion of CCL2 protein]] (PMID 21913898)
- Indomethacin inhibits the reaction [Roflumilast inhibits the reaction [Lipopolysaccharides results in increased secretion of CCL2 protein]] (PMID 21913898)
- Roflumilast inhibits the reaction [Lipopolysaccharides results in increased secretion of CCL2 protein] (PMID 21913898)
- Dinoprostone inhibits the reaction [Indomethacin inhibits the reaction [Roflumilast inhibits the reaction [Lipopolysaccharides results in increased secretion of CCL3 protein]]] (PMID 21913898)
- Dinoprostone promotes the reaction [Roflumilast inhibits the reaction [Lipopolysaccharides results in increased secretion of CCL3 protein]] (PMID 21913898)
- Indomethacin inhibits the reaction [Roflumilast inhibits the reaction [Lipopolysaccharides results in increased secretion of CCL3 protein]] (PMID 21913898)
- Roflumilast inhibits the reaction [Lipopolysaccharides results in increased secretion of CCL3 protein] (PMID 21913898)
- Dinoprostone inhibits the reaction [Indomethacin inhibits the reaction [Roflumilast inhibits the reaction [Lipopolysaccharides results in increased secretion of CCL4 protein]]] (PMID 21913898)
- Dinoprostone promotes the reaction [Roflumilast inhibits the reaction [Lipopolysaccharides results in increased secretion of CCL4 protein]] (PMID 21913898)
- Indomethacin inhibits the reaction [Roflumilast inhibits the reaction [Lipopolysaccharides results in increased secretion of CCL4 protein]] (PMID 21913898)
- Roflumilast inhibits the reaction [Lipopolysaccharides results in increased secretion of CCL4 protein] (PMID 21913898)
- Roflumilast inhibits the reaction [TGFB1 protein results in increased expression of CCN2 protein] (PMID 39197814)
- Roflumilast inhibits the reaction [TGFB1 protein results in increased expression of CDKN1A protein] (PMID 39197814)
- Roflumilast inhibits the reaction [[Vehicle Emissions results in increased abundance of Particulate Matter] which results in decreased expression of CFTR mRNA] (PMID 31301536)
- Roflumilast inhibits the reaction [[Vehicle Emissions results in increased abundance of Particulate Matter] which results in decreased expression of CFTR protein] (PMID 31301536)
- Roflumilast inhibits the reaction [TGFB1 protein results in increased expression of CNN1 protein] (PMID 39197814)
- Roflumilast inhibits the reaction [TGFB1 protein results in increased expression of COL1A1 protein] (PMID 39197814)
- Dinoprostone inhibits the reaction [Indomethacin inhibits the reaction [Roflumilast inhibits the reaction [Lipopolysaccharides results in increased secretion of CXCL10 protein]]] (PMID 21913898)
- Dinoprostone promotes the reaction [Roflumilast inhibits the reaction [Lipopolysaccharides results in increased secretion of CXCL10 protein]] (PMID 21913898)
- Indomethacin inhibits the reaction [Roflumilast inhibits the reaction [Lipopolysaccharides results in increased secretion of CXCL10 protein]] (PMID 21913898)
- Roflumilast inhibits the reaction [Lipopolysaccharides results in increased secretion of CXCL10 protein] (PMID 21913898)
- Roflumilast inhibits the reaction [TGFB1 protein results in increased expression of FAP protein] (PMID 39197814)
- Roflumilast inhibits the reaction [TGFB1 protein results in increased expression of FN1 protein] (PMID 39197814)
- Roflumilast inhibits the reaction [TGFB1 protein results in increased activity of GLB1 protein] (PMID 39197814)
- Cisplatin promotes the reaction [Roflumilast results in increased expression of HMOX1 mRNA] (PMID 33757793)
- Roflumilast promotes the reaction [Cisplatin results in increased expression of HMOX1 mRNA] (PMID 33757793)
- KT 5720 inhibits the reaction [Roflumilast inhibits the reaction [TGFB1 protein results in increased phosphorylation of MAPK1 protein]] (PMID 39197814)
- Roflumilast inhibits the reaction [TGFB1 protein results in increased phosphorylation of MAPK1 protein] (PMID 39197814)
- sanguinarine inhibits the reaction [Roflumilast inhibits the reaction [TGFB1 protein results in increased phosphorylation of MAPK1 protein]] (PMID 39197814)
- KT 5720 inhibits the reaction [Roflumilast inhibits the reaction [TGFB1 protein results in increased phosphorylation of MAPK3 protein]] (PMID 39197814)
- Roflumilast inhibits the reaction [TGFB1 protein results in increased phosphorylation of MAPK3 protein] (PMID 39197814)
- sanguinarine inhibits the reaction [Roflumilast inhibits the reaction [TGFB1 protein results in increased phosphorylation of MAPK3 protein]] (PMID 39197814)
- Cisplatin promotes the reaction [Roflumilast results in increased expression of NFE2L2 mRNA] (PMID 33757793)
- Roflumilast promotes the reaction [Cisplatin results in increased expression of NFE2L2 mRNA] (PMID 33757793)
- Roflumilast inhibits the reaction [TGFB1 protein results in increased expression of NOX4 protein] (PMID 39197814)
- Cisplatin promotes the reaction [Roflumilast results in increased expression of NQO1 mRNA] (PMID 33757793)
- Roflumilast promotes the reaction [Cisplatin results in increased expression of NQO1 mRNA] (PMID 33757793)
- Roflumilast inhibits the reaction [TGFB1 protein results in increased expression of PDE4B protein alternative form] (PMID 39197814)
- Roflumilast inhibits the reaction [TGFB1 protein results in decreased expression of PPM1A protein] (PMID 39197814)
- Cisplatin promotes the reaction [Roflumilast results in decreased expression of RELA mRNA] (PMID 33757793)
- Roflumilast inhibits the reaction [TGFB1 protein results in increased expression of SERPINE1 protein] (PMID 39197814)
- KT 5720 inhibits the reaction [Roflumilast inhibits the reaction [TGFB1 protein results in increased phosphorylation of SMAD3 protein]] (PMID 39197814)
- Roflumilast inhibits the reaction [TGFB1 protein results in increased phosphorylation of SMAD3 protein] (PMID 39197814)
- sanguinarine inhibits the reaction [Roflumilast inhibits the reaction [TGFB1 protein results in increased phosphorylation of SMAD3 protein]] (PMID 39197814)
- Dinoprostone inhibits the reaction [Indomethacin inhibits the reaction [Roflumilast inhibits the reaction [Lipopolysaccharides results in increased secretion of TNF protein]]] (PMID 21913898)
- Dinoprostone promotes the reaction [Roflumilast inhibits the reaction [Lipopolysaccharides results in increased secretion of TNF protein]] (PMID 21913898)
- Indomethacin inhibits the reaction [Roflumilast inhibits the reaction [Lipopolysaccharides results in increased secretion of TNF protein]] (PMID 21913898)
- Roflumilast inhibits the reaction [Lipopolysaccharides results in increased secretion of TNF protein] (PMID 21913898)

Effects on cell and tissue processes:
- Roflumilast promotes the reaction [[Vehicle Emissions results in increased abundance of Particulate Matter] which results in increased cAMP biosynthetic process], in Lung, Cell Line, Tumor, Intracellular Space (PMID 31301536)
- Roflumilast promotes the reaction [[Colforsin affects cAMP metabolic process] which results in increased abundance of Cyclic AMP], in Dermis, Fibroblasts, Cells, Cultured (PMID 39197814)
- Roflumilast inhibits the reaction [TGFB1 protein results in increased cell population proliferation], in Keloid, Fibroblasts, Cells, Cultured (PMID 39197814)
- Roflumilast inhibits the reaction [TGFB1 protein results in increased cell population proliferation], in Dermis, Fibroblasts, Cells, Cultured (PMID 39197814)
- Roflumilast promotes the reaction [Cisplatin results in decreased cellular metabolic process], in Prostate, Cell Line, Tumor (PMID 33757793)
- Roflumilast results in decreased cellular metabolic process, in Prostate, Cell Line, Tumor (PMID 33757793)
- Roflumilast inhibits the reaction [TGFB1 protein results in increased myofibroblast differentiation], in Dermis, Fibroblasts, Cells, Cultured (PMID 39197814)
- Roflumilast inhibits the reaction [TGFB1 protein results in increased myofibroblast differentiation], in Keloid, Fibroblasts, Cells, Cultured (PMID 39197814)
- Roflumilast inhibits the reaction [[TGFB1 protein results in increased myofibroblast differentiation] which results in increased expression of ACTA2 protein], in Dermis, Fibroblasts, Cells, Cultured (PMID 39197814)
- Roflumilast inhibits the reaction [[TGFB1 protein results in increased myofibroblast differentiation] which results in increased expression of ACTA2 protein], in Keloid, Fibroblasts, Cells, Cultured (PMID 39197814)
- Roflumilast inhibits the reaction [[TGFB1 protein results in increased myofibroblast differentiation] which results in increased expression of CCN2 protein], in Dermis, Fibroblasts, Cells, Cultured (PMID 39197814)
- Roflumilast inhibits the reaction [[TGFB1 protein results in increased myofibroblast differentiation] which results in increased expression of CNN1 protein], in Dermis, Fibroblasts, Cells, Cultured (PMID 39197814)
- Roflumilast inhibits the reaction [[TGFB1 protein results in increased myofibroblast differentiation] which results in increased expression of COL1A1 protein], in Dermis, Fibroblasts, Cells, Cultured (PMID 39197814)
- Roflumilast inhibits the reaction [[TGFB1 protein results in increased myofibroblast differentiation] which results in increased expression of COL1A1 protein], in Keloid, Fibroblasts, Cells, Cultured (PMID 39197814)
- Roflumilast inhibits the reaction [[TGFB1 protein results in increased myofibroblast differentiation] which results in increased expression of FAP protein], in Dermis, Fibroblasts, Cells, Cultured (PMID 39197814)
- Roflumilast inhibits the reaction [[TGFB1 protein results in increased myofibroblast differentiation] which results in increased expression of FN1 protein], in Dermis, Fibroblasts, Cells, Cultured (PMID 39197814)
- Roflumilast inhibits the reaction [[TGFB1 protein results in increased myofibroblast differentiation] which results in increased expression of PDE4B protein], in Keloid, Fibroblasts, Cells, Cultured (PMID 39197814)
- Roflumilast inhibits the reaction [[TGFB1 protein results in increased myofibroblast differentiation] which results in increased expression of SERPINE1 protein], in Dermis, Fibroblasts, Cells, Cultured (PMID 39197814)
- Roflumilast inhibits the reaction [[TGFB1 protein results in increased myofibroblast differentiation] which results in increased phosphorylation of MAPK1 protein], in Dermis, Fibroblasts, Cells, Cultured (PMID 39197814)
- Roflumilast inhibits the reaction [[TGFB1 protein results in increased myofibroblast differentiation] which results in increased phosphorylation of MAPK1 protein], in Keloid, Fibroblasts, Cells, Cultured (PMID 39197814)
- Roflumilast inhibits the reaction [[TGFB1 protein results in increased myofibroblast differentiation] which results in increased phosphorylation of MAPK3 protein], in Dermis, Fibroblasts, Cells, Cultured (PMID 39197814)
- Roflumilast inhibits the reaction [[TGFB1 protein results in increased myofibroblast differentiation] which results in increased phosphorylation of MAPK3 protein], in Keloid, Fibroblasts, Cells, Cultured (PMID 39197814)
- Roflumilast inhibits the reaction [[TGFB1 protein results in increased myofibroblast differentiation] which results in increased phosphorylation of SMAD3 protein], in Dermis, Fibroblasts, Cells, Cultured (PMID 39197814)
- Roflumilast inhibits the reaction [[TGFB1 protein results in increased myofibroblast differentiation] which results in increased phosphorylation of SMAD3 protein], in Keloid, Fibroblasts, Cells, Cultured (PMID 39197814)
- Roflumilast inhibits the reaction [[[Vehicle Emissions results in increased abundance of Particulate Matter] which results in decreased protein insertion into plasma membrane] which affects the localization of CFTR protein], in Lung, Cell Line, Tumor (PMID 31301536)
- Roflumilast inhibits the reaction [[TGFB1 protein results in increased reactive oxygen species metabolic process] which results in increased abundance of Reactive Oxygen Species], in Dermis, Fibroblasts, Cells, Cultured (PMID 39197814)
